an antigen peptide (cpd45415) in ModelSEED biochemistry

MetaCyc Antigen-Peptides

Formed in:
- H2O [inside] + ATP [inside] + an antigen peptide [inside] => ADP [inside] + Phosphate [inside] + H+ [inside] + an antigen peptide [outside] (rxn58267)